Transcription factor: NRIP1 (nuclear receptor interacting protein 1)
Species: Homo sapiens
Database: TRRUST v2
Content: regulatory links found by sentence-based text mining and checked by hand

Activated targets (1):
- SLC7A1 (solute carrier family 7 member 1): PMID 17056252
